SynGO synapse annotation of Hip1
Organism: Rattus norvegicus
Type: Gene Ontology causal activity model
Rationale: HIP1 immunolabeling demonstrated a presynaptic localization. 11/12/2017 Pim: - Fig.3: "HIP1 immunoreactivity is found in the postsynaptic profiles more often than in the presynaptic profiles" - Fig.5: "HIP1 immunolabeling, like epsin1, was frequently found to be close to, or even physically associated with, the plasma membrane (Fig. 5)"...."HIP1 immunolabeling is concentrated at the plasma membrane of the postsynaptic profiles but is distributed evenly in the presynaptic profiles.". Experimental description: "This study focused on the CA1 stratum radiatum of the hippocampus. Sections from all three rats were used for analysis."
Gene products: Hip1

Annotated activities:
1. activity of Hip1 [electron microscopy, immunodetection assay: PMID 16320245]
   occurs in: presynapse (part of glutamatergic synapse (part of hippocampal formation)) [PMID 16320245]